SynGO synapse annotation of Baiap2
Organism: Mus musculus
Type: Gene Ontology causal activity model
Rationale: Electrophysiological evidences show decreased AMPA/NMDA ratio of eEPSCs and enhanced LTP at IRSp53-/- SC-CA1 synapses, compared with WT mice. Furthermore amplitude but not frequency, of NMDA receptor-mediated mEPSCs is enhanced at IRSp53-/- SC-CA1 synapses and enhanced NMDA receptor-mediated synaptic transmission during the delivery of TBS.. Experimental description: 5-8 weeks mice 129 ola strain
Gene products: Baiap2

Annotated activities:
1. activity of Baiap2 [PMID 19193906]
   part of: modulation of chemical synaptic transmission (occurs in Schaffer collateral - CA1 synapse) [PMID 19193906]